Pathway figure: Summary illustration of the therapeutic effects of PD-MSCs on H2O2-injured RPE by increasing antioxidant enzymes via the Nrf2 pathway
Paper: Nrf2 Activated by PD-MSCs Attenuates Oxidative Stress in a Hydrogen Peroxide-Injured Retinal Pigment Epithelial Cell Line. Se Jin Hong, et al. Antioxidants (Basel). 2025 Nov;14(11). PMC12649114, F6

Caption: Summary illustration of the therapeutic effects of PD-MSCs on H2O2-injured RPE by increasing antioxidant enzymes via the Nrf2 pathway. PD-MSCs activate Nrf2 through the PI3K/AKT signaling pathway, promoting the expression of antioxidant enzymes. Mitochondrial dynamics are regulated, leading to reduced mitochondrial ROS levels and stabilized mitochondrial membrane potential. RPE regeneration is enhanced with decreased lipoprotein accumulation and reduced apoptosis
